SMADs (MAD and SMA homologs)
Signalling relations curated in SPIKE. Organism: Homo sapiens.
The SMADs, form a trimer of two receptor-regulated SMADs and one co-SMAD (SMAD4) act as transcription factors that regulate the expression of certain genes

Family with members: I-SMAD, R-SMAD
Downstream: SMADs activates (+) WNT5A by transcription regulation [Katoh 2009, PMID 19424602]